PHOSPHATIDYLINOSITOL-345-TRIPHOSPHATE (cpd27791) in ModelSEED biochemistry

formula C11H13O22P4R2, charge -7; SMILES *C(=O)OC[C@H](COP(=O)([O-])O[C@H]1[C@H](O)[C@@H](OP(=O)([O-])[O-])[C@H](OP(=O)([O-])[O-])[C@@H](OP(=O)([O-])[O-])[C@H]1O)OC(*)=O

Synonyms: 1-phosphatidyl-1D-myo-inositol 3,4,5-triphosphate; 1-phosphatidyl-1D-myo-inositol 3,4,5-trisphosphate; PtdIns(3,4,5)P3; phosphatidyl inositol-3,4,5-trisphosphate; phosphatidylinositol-3,4,5-triphosphate

MetaCyc PHOSPHATIDYLINOSITOL-345-TRIPHOSPHATE

Formed in:
- ATP + PHOSPHATIDYL-MYO-INOSITOL-45-BISPHOSPHA <=> ADP + H+ + PHOSPHATIDYLINOSITOL-345-TRIPHOSPHATE (rxn17670, EC 2.7.1.153)
Consumed in:
- H2O + PHOSPHATIDYLINOSITOL-345-TRIPHOSPHATE <=> Phosphate + PHOSPHATIDYL-MYO-INOSITOL-45-BISPHOSPHA (rxn17856, EC 3.1.3.67)
- H2O + PHOSPHATIDYLINOSITOL-345-TRIPHOSPHATE <=> Phosphate + 1-PHOSPHATIDYL-1D-MYO-INOSITOL-34-BISPH (rxn20821, EC 3.1.3.86)